Methionyl-tRNA formyltransferase (fmt, b3288, UniProt P23882)

Organism: Escherichia coli K-12 MG1655
EC: 2.1.2.9
General function: Involved in methionyl-tRNA formyltransferase activity
Specific function: Modifies the free amino group of the aminoacyl moiety of methionyl-tRNA(fMet). The formyl group appears to play a dual role in the initiator identity of N-formylmethionyl-tRNA by:(I) promoting its recognition by IF2 and (II) impairing its binding to EFTu-GTP

Reactions:
L-Methionyl-tRNA + N10-Formyl-THF <=> Tetrahydrofolic acid + N-Formylmethionyl-tRNA
N10-Formyl-THF + L-Methionyl-tRNA (Met) => N-Formylmethionyl-tRNA + Hydrogen ion + Tetrahydrofolic acid
N10-Formyl-THF + L-methionyl-tRNA(fMet) => Tetrahydrofolic acid + N-formylmethionyl-tRNA(fMet)

Metabolites:
Hydrogen ion; N10-Formyl-THF; Tetrahydrofolic acid

Gene Ontology:
Function: catalytic activity; glycine hydroxymethyltransferase activity; hydroxymethyl-, formyl- and related transferase activity; methionyl-tRNA formyltransferase activity; methyltransferase activity; transferase activity; transferase activity, transferring one-carbon groups
Process: biosynthetic process; cellular macromolecule biosynthetic process; macromolecule biosynthetic process; metabolic process; translation

References:
PMID 9278503, PMID 1624424, PMID 16738553, PMID 9086272, PMID 8112305, PMID 6379605, PMID 8432722, PMID 8887566, PMID 9843487